Pathway figure: Example yeast network
Paper: Symbolic flux analysis for genome-scale metabolic networks. David W Schryer, et al. BMC Syst Biol. 2011;5:81-81. PMC3130677, F3

Caption: Example yeast network. One flux distribution for the central metabolic and amino acid biosynthesis pathways of yeast. Metabolite abbreviations, reaction details, and the symbolic flux relations used to calculate this steady state are provided in additional file : yeast_example.pdf. The values of the independent flux variables substituted into the flux relations are set in italic font. The mitochondrial compartment is separated with a purple boarder and all inter-compartmental transport reactions are given as orange arrows. Amino acid synthesis reactions are green, and all transport fluxes out of the system are depicted with green cartoon bubbles. The pentose phosphate pathway reactions are given in red and the urea cycle is shown in brown. Dots are placed next to reactions that are coupled; pink dots indicate the transformation of glutamate to oxoglutarate, and the blue dot shows the transformation of glutamine to glutamate. Species that occur in more than one place within one compartment are circled with a dotted blue line.
